MOGS (mannosyl-oligosaccharide glucosidase)
Signalling relations curated in SPIKE. Organism: Homo sapiens.

- Interacts with: CHGB (Y2H) [PMID 16169070]